MNXR163976: 4-hydroxybenzoate adenylyltransferase FadD22

Reaction: diphosphate + O-[S-(4-hydroxybenzyl)pantetheine-4'-phosphoryl]serine residue + AMP = a holo-[4-hydroxyphenylalkanoate synthase] + 4-hydroxybenzoate + ATP
Mass and charge balanced.
EC numbers: 6.2.1.50 (4-hydroxybenzoate adenylyltransferase FadD22)

The same reaction in each source database:
- MetaCyc RXN-18535: ATP + 4-hydroxybenzoate + a holo-[4-hydroxyphenylalkanoate synthase] => AMP + diphosphate + 4-hydroxybenzoyl-[4-hydroxyphenylalkanoate synthase]
